Relations of Homo sapiens TMEM241 in Comparative Toxicogenomics Database, through Pathway Commons
Gene-to-gene relations here were derived automatically, often by joining two papers through a shared chemical. They need not mean that one gene acts on the other.

TMEM241 has its expression controlled by NOG [PMID 27188386].
TMEM241 is affected by (-)-epigallocatechin 3-gallate [PMID 22079256]; 17beta-estradiol [PMID 23019147]; 4,4'-sulfonyldiphenol [PMID 31601247]; N(alpha)-methyl-L-tryptophan [PMID 31054353]; all-trans-retinoic acid [PMID 33167477]; benzo[a]pyrene [PMID 27901495]; dicrotophos [PMID 28302478]; dorsomorphin [PMID 27188386]; malathion [PMID 37047231]; phenylmercury acetate [PMID 26272509, 27188386]; potassium chromate [PMID 22079256]; sodium arsenite [PMID 34032870]; sunitinib [PMID 31533062]; temozolomide [PMID 31758290]; tunicamycin [PMID 22378314]; urethane [PMID 28818685].